Relations of Homo sapiens SLC3A2 in Comparative Toxicogenomics Database, through Pathway Commons
Pathway Commons computed the links between genes from records about chemicals. Many just mean that two genes share a chemical or a treatment in the cited papers.

SLC3A2 catalyses a step that precedes the step catalysed by GCLM [PMID 200, 7826375, 9675072, 10515893, 10574970, 10733484 and 9 more]; KYAT1 [PMID 7883047, 22093698].
SLC3A2 changes the state of APP [PMID 12182891, 25673500, 28786956]; CASP3 [PMID 28786956, 29115570]; CASP9 [PMID 28786956, 29115570]; CREBBP [PMID 9761775, 22003094]; CXCL8 [PMID 9761775, 22003094]; FAS [PMID 16039944, 28786956]; HMOX1 [PMID 17244614, 28786956]; HSF1 [PMID 17244614, 28786956]; HSPA1A [PMID 17244614, 28786956]; IL1B [PMID 20600710, 28786956]; MME [PMID 25673500, 28786956]; NAT1 [PMID 20591428, 28786956]; PARK7 [PMID 23792957, 28786956]; PARP1 [PMID 28786956, 29115570]; PTK2 [PMID 16823075, 28786956]; RELA [PMID 9761775, 22003094]; S100B [PMID 28786956, 30076900]; SELENOP [PMID 16451871, 28786956]; SLC22A4 [PMID 25490951, 28786956]; TF [PMID 10798623, 28786956]; TNF [PMID 20600710, 28786956]; TXN [PMID 18321861, 28786956].
SLC3A2 controls expression of MMP2 [PMID 26621329].
SLC3A2 has its expression controlled by AHR [PMID 26621329]; EGF [PMID 24758408]; EGR1 [PMID 26621329]; ESR1 [PMID 20884965]; FGF2 [PMID 37664457]; INS [PMID 28628672]; NAT10 [PMID 35877022]; NOG [PMID 27188386]; TGFB1 [PMID 30165855].
SLC3A2 has its state changed by OGA.
SLC3A2 is affected by 17alpha-ethynylestradiol [PMID 18936297, 20170705]; 17beta-estradiol [PMID 20106945, 23019147, 24758408, 30165855, 31614463]; 2,2',4,4'-Tetrabromodiphenyl ether [PMID 19095052]; 2,2',5,5'-tetrachlorobiphenyl [PMID 36804509]; 2,3,7,8-tetrachlorodibenzodioxine [PMID 16054898, 17517823, 18178546, 18796159, 20106945, 20959002 and 7 more]; 3-isobutyl-1-methyl-7H-xanthine [PMID 28628672]; 4-hydroxyphenyl retinamide [PMID 16671099]; 5-aza-2'-deoxycytidine [PMID 23300844]; 5-fluorouracil [PMID 15331170]; 8-Br-cAMP [PMID 22079614]; Arsenic [PMID 19818359, 35994080]; Arsenic Trioxide [PMID 24356939]; Bardoxolone methyl [PMID 35724838]; Bisphenol B [PMID 34186270]; CH-223191 [PMID 23625689, 26621329]; Copper [PMID 20971185]; Cuprizon [PMID 34122009]; Delta(9)-tetrahydrocannabinol [PMID 18454173, 29691375]; FR900359 [PMID 37730182]; N(alpha)-methyl-L-tryptophan [PMID 31054353]; N-Nitrosopyrrolidine [PMID 32234424]; N-methyl-4-phenylpyridinium [PMID 24810058, 28801915]; O-methyleugenol [PMID 32234424]; Resveratrol [PMID 23557933]; Rosiglitazone [PMID 25596134].
SLC3A2 is affected by S-(1,2-dichlorovinyl)-L-cysteine [PMID 33725128]; Selenium [PMID 19244175]; Silver [PMID 26014281]; Zinc deficiency [PMID 18593933]; acrolein [PMID 32699268]; acrylamide [PMID 28959563, 32763439]; actinomycin D [PMID 26621329]; afimoxifene [PMID 21233418]; aflatoxin B1 [PMID 25378103, 27153756]; alpha-pinene [PMID 32699268]; amiodarone [PMID 19774075]; andrographolide [PMID 35724838]; antimycin A [PMID 33512557]; aristolochic acid A [PMID 33212167]; arsenite(3-) [PMID 22959463]; azathioprine [PMID 22623647]; azoxystrobin [PMID 33512557]; beauvericin [PMID 32407736]; benzatropine [PMID 34122009]; benzo[a]pyrene [PMID 19770486, 20106945, 21569818, 21632981, 22300585, 22316170 and 4 more]; beta-naphthoflavone [PMID 19737606]; bicalutamide [PMID 15638997]; bilirubin IXalpha [PMID 22216172]; bisphenol A [PMID 20170705, 25181051, 26982218, 29275510, 30816183, 30903817 and 6 more]; bisphenol F [PMID 28628672, 34186270].
SLC3A2 is affected by boron nitride [PMID 30644070]; bosentan [PMID 29761207]; butan-1-ol [PMID 29432896]; cadmium atom [PMID 24376830, 35301059]; cadmium dichloride [PMID 25596134]; cannabidiol [PMID 34122009]; carbamazepine [PMID 25979313]; celastrol [PMID 17010675]; celecoxib [PMID 33785417]; chloroacetaldehyde [PMID 25596134]; chrysene [PMID 26621329]; cidofovir anhydrous [PMID 25596134]; cisplatin [PMID 23300844, 25596134, 27392435, 27594783]; clodronic acid [PMID 25596134]; clozapine [PMID 36482696]; cobalt dichloride [PMID 19320972, 22941251, 24386269]; colforsin daropate hydrochloride [PMID 28786956]; copper(II) sulfate [PMID 19549813]; cosmetic [PMID 33325755]; crocidolite asbestos [PMID 25757056]; curcumin [PMID 17198877, 19183254]; cycloheximide [PMID 26621329]; cyclophosphamide [PMID 24356939]; cyclosporin A [PMID 19159671, 19770486, 20106945, 21632981, 22147139, 24907557 and 3 more]; deguelin [PMID 33512557].
SLC3A2 is affected by dexamethasone [PMID 25047013, 28628672]; diethyl maleate [PMID 33545341]; diethylstilbestrol [PMID 19371625]; dimethylarsinous acid [PMID 23487506]; dioxygen [PMID 25596134]; diuron [PMID 35967413]; dorsomorphin [PMID 27188386]; enniatin [PMID 32407736]; entinostat [PMID 26272509, 27188386]; enzyme inhibitor [PMID 23301498]; estrogen [PMID 21233418]; ethanol [PMID 29432896]; ethyl methanesulfonate [PMID 23649840]; fenofibrate [PMID 25596134]; fenpyroximate [PMID 33512557]; flame retardant [PMID 33325755]; formaldehyde [PMID 23649840]; fulvestrant [PMID 31601247]; gamma-linolenic acid [PMID 20664735]; gedunin [PMID 17010675]; genistein [PMID 19371625, 20884965, 23019147]; hexachlorocyclohexane [PMID 24356939]; hydralazine [PMID 17183730]; ibuprofen [PMID 25596134]; ifosfamide [PMID 25596134].
SLC3A2 is affected by indometacin [PMID 16184411, 17401462, 28628672, 36868495]; ionomycin [PMID 15477007]; ivermectin [PMID 32959892]; lamivudine [PMID 15784690]; leflunomide [PMID 24136188, 28988120]; lithium chloride [PMID 15711924]; mercaptoethanol [PMID 9761775]; mercury dibromide [PMID 26272509, 27188386]; mercury dichloride [PMID 9761775]; methyl methanesulfonate [PMID 23649840]; methylarsonous acid [PMID 23487506, 24625837]; methylmercury chloride [PMID 28001369]; methylparaben [PMID 31745603]; motexafin gadolinium [PMID 16357179]; naphthoquinone [PMID 23811387]; ozone [PMID 32699268, 35430440]; p-chloromercuribenzoic acid [PMID 26272509, 27188386]; paracetamol [PMID 22461450, 29067470, 32479839, 33387578]; paraquat [PMID 32680482, 34097952, 35182771]; perfluorononanoic acid [PMID 32588087]; perfluorooctane-1-sulfonic acid [PMID 32588087, 36864359]; perfluorooctanoic acid [PMID 33325755]; phenobarbital [PMID 19084549, 19159669, 19162173]; phenylmercury acetate [PMID 26272509, 27188386]; phorbol 13-acetate 12-myristate [PMID 15477007].
SLC3A2 is affected by phytoestrogen [PMID 33325755]; piroxicam [PMID 21858171]; plasticiser [PMID 33325755]; pyrrolidine dithiocarbamate [PMID 15477007]; quercetin [PMID 21632981]; raloxifene hydrochloride [PMID 16497877]; ribonucleotide; rotenone [PMID 33512557]; seliciclib [PMID 26621329]; silicon dioxide [PMID 25895662]; sodium arsenite [PMID 29301061]; sulforaphane [PMID 35724838]; sulindac [PMID 11906190]; sulindac sulfide [PMID 16184548]; sunitinib [PMID 31533062]; tamoxifen [PMID 15604281]; tebufenpyrad [PMID 33512557]; temozolomide [PMID 31758290]; tetraphene [PMID 26621329]; thapsigargin [PMID 22378314, 29453283, 35544339]; thifluzamide [PMID 33512557]; troglitazone [PMID 19140230]; tungsten molecular entity [PMID 28666766]; tunicamycin [PMID 22378314, 29453283, 33545341]; valproic acid [PMID 17183730, 23179753, 24935251, 25979313, 28001369, 29154799].
SLC3A2 is affected by volatile organic compound [PMID 32699268]; zearalenone [PMID 19371625]; zidovudine [PMID 15784690, 24292225]; zinc acetate [PMID 16357179]; zoledronic acid [PMID 24714768, 25596134].